A compound

Properties:
* Formula: HSO3
* Exact mass: 80.9646
* Mol weight: 81.07

Reactions:
* Trithionate + HO- + NAD+ + 2 H2O <=> 3 this compound + NADH + H+ (R00295, EC 1.8.1.22)
* 4-Sulfolactone + H2O <=> this compound + 2-Maleylacetate + H+ (R05420, EC 3.1.1.92)
* (2R)-3-Sulfolactate <=> Pyruvate + this compound (R07633, EC 4.4.1.24)
* L-Cysteate + H2O <=> Pyruvate + this compound + Ammonia (R07634, EC 4.4.1.25)

Pathways:
* Cysteine and methionine metabolism (map00270)
* Sulfoquinovose metabolism (map00566)

The compound described above: HSO3-
KEGG compound C11481
Also called: Hydrogen sulfite; Bisulfite; Hydrogensulfite

Comment:
* Sulfurous acid (conjugate acid)

Cross-references:
* CAS: 15181-46-1
* PubChem: 13651
* ChEBI: 17137
* J-GLOBAL: J283.049C
